MNXR122420: 3' hydroxy flavanone 5'-hydroxylase

Reaction: a reduced flavin (MNXM728238) + O2 (MNXM735438) + a 3'-hydroxy flavanone (MNXM736019) = an oxidized flavin (MNXM729100) + a 3',5'-dihydroxy isoflavanone (MNXM740436) + H2O (WATER)
Not balanced or not checked.

The same reaction in each source database:
- MetaCyc RXN-8671 (3' hydroxy flavanone 5'-hydroxylase; flavanone,NADPH:oxygen oxidoreductase): a 3'-hydroxy flavanone + a reduced [NADPH-hemoprotein reductase] + dioxygen => a 3',5'-dihydroxy isoflavanone + an oxidized [NADPH-hemoprotein reductase] + H2O
